Organism: Homo sapiens

Regulation collected from pathway and interaction resources:
1. CDK5 (Cyclin-dependent kinase 5) acts on [this gene product] [HPRD, PhosphoPoint, phosphoELM; PMID 10995546]
2. Signalling regulators without a cited paper, each acts on [this gene product]: CDK1, CDK10, CDK11B, CDK12, CDK13, CDK16, CDK17, CDK18, CDK19, CDK2, CDK20, CDK3, CDK4, CDK6, CDK7, CDK8, CDK9 [phosphoELM]
3. Phosphorylation at Ser60 by CDK1 [phosphoELM]; CDK2 [phosphoELM]; CDK3 [phosphoELM]; CDK5 [phosphoELM]; CDK10 [phosphoELM]; CDK4 [phosphoELM]; CDK6 [phosphoELM]; CDK7 [phosphoELM]; CDK8 [phosphoELM]; CDK19 [phosphoELM]; CDK11B [phosphoELM]; CDK9 [phosphoELM]; CDK13 [phosphoELM]; CDK12 [phosphoELM]; CDK16 [phosphoELM]; CDK17 [phosphoELM]; CDK18 [phosphoELM]; CDK20 [phosphoELM]

Intercellular roles and location: intracellular, transmembrane

Target: MIR9-1HG
Identifier: Q13536
Protein name: Protein CROC-4